a myristoyl-[acp domain within a fatty acid synthase] (cpd48834) in ModelSEED biochemistry

formula C28H52N3O9PR2S, charge 0; SMILES *[NH2+][C@@H](COP(=O)([O-])OCC(C)(C)[C@@H](O)C(=O)NCCC(=O)NCCSC(=O)CCCCCCCCCCCCC)C(*)=O

MetaCyc Myristoyl-TYPE-I-FAS-ACPs

Consumed in:
- NADP + a myristoyl-[acp domain within a fatty acid synthase] <=> NADPH + H+ + a (2E)-tetradec-2-enoyl-[acp domain within a fatty acid synthase] (rxn57620)
- H+ + Malonyl-CoA + a myristoyl-[acp domain within a fatty acid synthase] <=> CoA + CO2 + a 3-oxohexadecanoyl-[acp domain within a fatty acid synthase] (rxn57901)